Organism: Homo sapiens

Regulation collected from pathway and interaction resources:
AR (Androgen receptor) regulates transcription of [this gene product] [HTRIdb; PMID 20610535]

Intercellular roles and location: extracellular, plasma membrane transmembrane, receptor, transmembrane

Target: TSPAN19
Identifier: P0C672
Protein name: Tetraspanin-19